Pathway: molybdopterin biosynthesis
Organism: Haemophilus influenzae (strain PittGG)

Class: Cofactor biosynthesis

Member: GTP 3',8-cyclase, gene moaA (CGSHiGG_02115), UniProt A5UFB4, EC 4.1.99.22
  GTP + AH2 + S-adenosyl-L-methionine = (8S)-3',8-cyclo-7,8-dihydroguanosine 5'-triphosphate + 5'-deoxyadenosine + L-methionine + A + H(+) [RHEA:49576]
  Cofactors: [4Fe-4S] cluster
  Function: Catalyzes the cyclization of GTP to (8S)-3',8-cyclo-7,8-dihydroguanosine 5'-triphosphate.
  Evidence for the pathway: by sequence model
Member: Cyclic pyranopterin monophosphate synthase, gene moaC (CGSHiGG_02110), UniProt A5UFB3, EC 4.6.1.17
  (8S)-3',8-cyclo-7,8-dihydroguanosine 5'-triphosphate = cyclic pyranopterin phosphate + diphosphate [RHEA:49580]
  Function: Catalyzes the conversion of (8S)-3',8-cyclo-7,8-dihydroguanosine 5'-triphosphate to cyclic pyranopterin monophosphate (cPMP).
  Evidence for the pathway: by sequence model
